ZNF346: innate immunity interactions
Curated in InnateDB. Organism: Homo sapiens.

- Complex of 37 interactors (physical association). anti tag coimmunoprecipitation, epithelial cell, embryonic kidney cell line, PMID 21903422
- RNF2 interacts with ZNF346 (physical association). coimmunoprecipitation, epithelial cell, prostate gland, PMID 24457600; affinity chromatography technology, PMID 24457600